cyanopindolol
Xenopus laevis, Comparative Toxicogenomics Database, MeSH C047975

Effects on cell and tissue processes:
- cyanopindolol results in increased pigmentation, in Tissues (PMID 26443706)
